N6-Pup-gamma-L-glutamyl-protein-L-lysine (cpd37269) in ModelSEED biochemistry

formula C11H19N3O4R3, charge 1; SMILES *[NH2+][C@@H](CCCCNC(=O)CC[C@H]([NH2+]*)C(=O)[O-])C(*)=O

Synonyms: N6-([prokaryotic ubiquitin-like protein]-gamma-L-glutamyl)-[protein]-L-lysine

MetaCyc N6-Pup-gamma-L-glutamyl-protein-L-lysine

Formed in:
- ATP + alpha-Aminoadipate carrier protein LysW + Protein-L-lysine <=> ADP + Phosphate + H+ + N6-Pup-gamma-L-glutamyl-protein-L-lysine (rxn47447, EC 6.3.1.19)
Consumed in:
- H2O + N6-Pup-gamma-L-glutamyl-protein-L-lysine <=> alpha-Aminoadipate carrier protein LysW + Protein-L-lysine (rxn40682, EC 3.4.99.M1)